Reaction: L-Valine <-> L-Valine (SABIO-RK)

Homo sapiens: enzyme, SLC7A5 (Q01650), SLC3A2 (P08195). Source: Human L-type amino acid transporter 1 (LAT1): characterization of function and expression in tumor cell lines (PMID 11557028).
  - L-Valine => L-Valine; tissue teratocarcinoma cell; rate law Michaelis-Menten; recombinant; pH 7.4; concentration(L-Valine) 1e-06 to 0.0003 M, Km(L-Valine) 4.72e-05 M
Rattus norvegicus: enzyme, Slc7a8 (Q9WVR6), Slc3a2 (Q794F9), Slc7a8 (Q9WVR6). Source: Identification and functional characterization of a Na+-independent neutral amino acid transporter with broad substrate selectivity (PMID 10391916).
  - L-Valine => L-Valine; tissue small intestine; rate law Michaelis-Menten; recombinant; pH 7.4; concentration(L-Valine) 3e-06 to 0.003 M, Km(L-Valine) 0.000124 M